RHEA:31767: UDP-4-amino-4,6-dideoxy-N-acetyl-beta-L-altrosamine transaminase

Enzyme classification: EC 2.6.1.92, UDP-4-amino-4,6-dideoxy-N-acetyl-beta-L-altrosamine transaminase
Equation: UDP-4-amino-4,6-dideoxy-N-acetyl-beta-L-altrosamine + 2-oxoglutarate = UDP-2-acetamido-2,6-dideoxy-beta-L-arabino-hex-4-ulose + L-glutamate
Left side:
- UDP-4-amino-4,6-dideoxy-N-acetyl-beta-L-altrosamine [UDP-4-amino-4,6-dideoxy-L-N-acetyl-β-L-altrosamine(1−)]: CHEBI:63389; formula C17H27N4O15P2, charge -1; SMILES CC(=O)N[C@H]1[C@@H](OP(=O)([O-])OP(=O)([O-])OC[C@H]2O[C@@H](n3ccc(=O)[nH]c3=O)[C@H](O)[C@@H]2O)O[C@@H](C)[C@H]([NH3+])[C@@H]1O
- 2-oxoglutarate [2-oxoglutarate(2−)]: CHEBI:16810; formula C5H4O5, charge -2; SMILES O=C([O-])CCC(=O)C(=O)[O-]
Right side:
- UDP-2-acetamido-2,6-dideoxy-beta-L-arabino-hex-4-ulose [UDP-2-acetamido-2,6-dideoxy-β-L-arabino-hex-4-ulose(2−)]: CHEBI:60101; formula C17H23N3O16P2, charge -2; SMILES CC(=O)N[C@H]1[C@@H](OP(=O)([O-])OP(=O)([O-])OC[C@H]2O[C@@H](n3ccc(=O)[nH]c3=O)[C@H](O)[C@@H]2O)O[C@@H](C)C(=O)[C@@H]1O
- L-glutamate [L-glutamate(1−)]: CHEBI:29985; formula C5H8NO4, charge -1; SMILES [NH3+][C@@H](CCC(=O)[O-])C(=O)[O-]
Reaction SMILES (left to right): CC(=O)N[C@H]1[C@@H](OP(=O)([O-])OP(=O)([O-])OC[C@H]2O[C@@H](N3C=CC(=O)NC3=O)[C@H](O)[C@@H]2O)O[C@@H](C)[C@H]([NH3+])[C@@H]1O.O=C([O-])CCC(=O)C(=O)[O-]>>CC(=O)N[C@H]1[C@@H](OP(=O)([O-])OP(=O)([O-])OC[C@H]2O[C@@H](N3C=CC(=O)NC3=O)[C@H](O)[C@@H]2O)O[C@@H](C)C(=O)[C@@H]1O.[NH3+][C@@H](CCC(=O)[O-])C(=O)[O-]
Status: approved, chemically balanced.
Cross-references: KEGG R09825; MetaCyc RXN-9999

Enzymes curated in Swiss-Prot (5 proteins, 5 organisms):
- Bacillus cereus (strain ATCC 14579 / DSM 31 / CCUG 7414 / JCM 2152 / NBRC 15305 / NCIMB 9373 / NCTC 2599 / NRRL B-3711): pat, L-glutamate:UDP-4-keto-6-deoxy-HexNAc C''-4-aminotransferase (Q814Z4; experimental; PMID:25368324)
- Campylobacter jejuni subsp. jejuni serotype O:2 (strain ATCC 700819 / NCTC 11168): pseC, UDP-4-amino-4,6-dideoxy-N-acetyl-beta-L-altrosamine transaminase (Q0P8W3; physiological direction right-to-left; experimental; PMID:16286454)
- Helicobacter pylori (strain ATCC 700392 / 26695) (Campylobacter pylori): pseC, UDP-4-amino-4,6-dideoxy-N-acetyl-beta-L-altrosamine transaminase (O25130; physiological direction right-to-left; experimental; PMID:16286454, PMID:16421095)
- Campylobacter jejuni subsp. doylei (strain ATCC 49349 / DSM 104768 / CCUG 24567 / LMG 8803 / NCTC 11951 / IMVS 1141): pseC, UDP-4-amino-4,6-dideoxy-N-acetyl-beta-L-altrosamine transaminase (Q5DNA5; physiological direction right-to-left; curator inference; PMID:15790564)
- Campylobacter jejuni subsp. jejuni serotype O:23/36 (strain 81-176): pseC, UDP-4-amino-4,6-dideoxy-N-acetyl-beta-L-altrosamine transaminase (Q5QKR7; physiological direction right-to-left; by similarity)

Literature: PMID:16286454, PMID:16421095, PMID:25368324
